L-threonine biosynthesis in Burkholderia mallei (strain NCTC 10229)

Class: Amino-acid biosynthesis

Sub-pathway: L-threonine from L-aspartate
Step 4 of 5: Homoserine kinase, gene thrB (BMA10229_1681), UniProt A2S0L3, EC 2.7.1.39
  L-homoserine + ATP = O-phospho-L-homoserine + ADP + H(+) [RHEA:13985]
  Evidence for the pathway: by sequence model
